SKO1 (SGD:S000005111)
GO-CAM causal activity model. Organism: Saccharomyces cerevisiae S288C.

Annotated activities:
- SKO1 has DNA-binding transcription activator activity, RNA polymerase II-specific [mutant phenotype: PMID 12086627]
- SKO1 has DNA-binding transcription factor activity, RNA polymerase II-specific [mutant phenotype: PMID 12086627]
- SKO1 has DNA-binding transcription repressor activity, RNA polymerase II-specific [direct assay: PMID 9858577]
- SKO1 has RNA polymerase II cis-regulatory region sequence-specific DNA binding [direct assay: PMID 1437546]
- SKO1 has RNA polymerase II-specific DNA-binding transcription factor binding [mutant phenotype: PMID 11230135]
- SKO1 has mitogen-activated protein kinase binding [direct assay: PMID 11230135]
- SKO1 acts in positive regulation of transcription by RNA polymerase II (part of cellular response to osmotic stress) [mutant phenotype: PMID 11230135]
- SKO1 acts in negative regulation of transcription by RNA polymerase II (input ENA1) [genetic interaction: PMID 9858577]
- SKO1 acts in negative regulation of transcription by RNA polymerase II [mutant phenotype: PMID 11230135]
- SKO1 has transcription corepressor activity [genetic interaction: PMID 11230135]
Other statements:
- SKO1 (located in cytosol) [direct assay: PMID 11500510]
- SKO1 (located in nucleus) [direct assay: PMID 11500510]